Equation: (2R,3S)-3-isopropylmalate + NAD(+) = 4-methyl-2-oxopentanoate + CO2 + NADH
Participants:
- (2R,3S)-3-isopropylmalate [(2R,3S)-3-isopropylmalate(2−)]: CHEBI:35121; formula C7H10O5, charge -2; SMILES CC(C)[C@H](C(=O)[O-])[C@@H](O)C(=O)[O-]
- NAD(+) [NAD(1−)]: CHEBI:57540; formula C21H26N7O14P2, charge -1; SMILES NC(=O)c1ccc[n+]([C@@H]2O[C@H](COP(=O)([O-])OP(=O)([O-])OC[C@H]3O[C@@H](n4cnc5c(N)ncnc54)[C@H](O)[C@@H]3O)[C@@H](O)[C@H]2O)c1
- 4-methyl-2-oxopentanoate: CHEBI:17865; formula C6H9O3, charge -1; SMILES CC(C)CC(=O)C(=O)[O-]
- CO2 [carbon dioxide]: CHEBI:16526; formula CO2, charge 0; SMILES O=C=O
- NADH [NADH(2−)]: CHEBI:57945; formula C21H27N7O14P2, charge -2; SMILES NC(=O)C1=CN([C@@H]2O[C@H](COP(=O)([O-])OP(=O)([O-])OC[C@H]3O[C@@H](n4cnc5c(N)ncnc54)[C@H](O)[C@@H]3O)[C@@H](O)[C@H]2O)C=CC1
Reaction SMILES (left to right): CC(C)[C@H](C(=O)[O-])[C@@H](O)C(=O)[O-].NC(=O)C1=CC=C[N+]([C@@H]2O[C@H](COP(=O)([O-])OP(=O)([O-])OC[C@H]3O[C@@H](N4C=NC5=C4N=CN=C5N)[C@H](O)[C@@H]3O)[C@@H](O)[C@H]2O)=C1>>CC(C)CC(=O)C(=O)[O-].O=C=O.NC(=O)C1=CN([C@@H]2O[C@H](COP(=O)([O-])OP(=O)([O-])OC[C@H]3O[C@@H](N4C=NC5=C4N=CN=C5N)[C@H](O)[C@@H]3O)[C@@H](O)[C@H]2O)C=CC1
Status: approved, chemically balanced.

Enzymes curated in Swiss-Prot (305 proteins, 299 organisms):
- Acidithiobacillus ferrooxidans (Thiobacillus ferrooxidans): leuB (Q56268; experimental; PMID:8282728)
- Arabidopsis thaliana (Mouse-ear cress): IMDH2 (P93832; experimental; PMID:15849421, PMID:20840499); IMDH1 (Q9FMT1; experimental; PMID:15849421, PMID:19674406, PMID:20840499); IMDH3 (Q9SA14; experimental; PMID:15849421, PMID:20840499)
- Escherichia coli (strain K12): leuB (P30125; experimental; PMID:9003442)
- Methanocaldococcus jannaschii (strain ATCC 43067 / DSM 2661 / JAL-1 / JCM 10045 / NBRC 100440) (Methanococcus jannaschii): leuB (Q58130; experimental; PMID:17449626)
- Salmonella typhimurium (strain LT2 / SGSC1412 / ATCC 700720): leuB (P37412; experimental; PMID:14087358, PMID:4889950)
- Acinetobacter baylyi (strain ATCC 33305 / BD413 / ADP1): leuB (Q6FEV6; by sequence model)
- Agrobacterium fabrum (strain C58 / ATCC 33970) (Agrobacterium tumefaciens (strain C58)): leuB (P24404)
- Albidiferax ferrireducens (strain ATCC BAA-621 / DSM 15236 / T118) (Rhodoferax ferrireducens): leuB (Q21XI1; by sequence model)
- Aliivibrio fischeri (strain ATCC 700601 / ES114) (Vibrio fischeri): leuB (Q5E857; by sequence model)
- Alternaria alternata (Alternaria rot fungus) (Torula alternata): AMT6 (C9K7B7; by sequence model)
- Anaeromyxobacter dehalogenans (strain 2CP-C): leuB (Q2IJK7; by sequence model)
- Aquifex aeolicus (strain VF5): leuB (O66607)
- Archaeoglobus fulgidus (strain ATCC 49558 / DSM 4304 / JCM 9628 / NBRC 100126 / VC-16): leuB (O29627)
- Aromatoleum aromaticum (strain DSM 19018 / LMG 30748 / EbN1) (Azoarcus sp. (strain EbN1)): leuB (Q5P1J6; by sequence model)
- Aspergillus niger: leu2A (P87256); leu2B (P87257)
- Aspergillus pachycristata (strain ATCC 58397 / KCTC 6058 / NRRL 11440 / A42355) (Aspergillus nidulans var. roseus): htyC (K0E689; by sequence model)
- Azotobacter vinelandii: leuB (P96197)
- Bacillus anthracis: leuB (Q81T67; by sequence model)
- Bacillus caldotenax: leuB (P05644)
- Bacillus cereus (strain ATCC 10987 / NRS 248): leuB (Q73B99; by sequence model)
- Bacillus cereus (strain ATCC 14579 / DSM 31 / CCUG 7414 / JCM 2152 / NBRC 15305 / NCIMB 9373 / NCTC 2599 / NRRL B-3711): leuB (Q81G11; by sequence model)
- Bacillus cereus (strain ZK / E33L): leuB (Q63DX7; by sequence model)
- Bacillus licheniformis (strain ATCC 14580 / DSM 13 / JCM 2505 / CCUG 7422 / NBRC 12200 / NCIMB 9375 / NCTC 10341 / NRRL NRS-1264 / Gibson 46): leuB (Q65GI9; by sequence model)
- Bacillus subtilis (strain 168): leuB (P05645)
- Bacillus thuringiensis subsp. konkukian (strain 97-27): leuB (Q6HLF2; by sequence model)
- Bacteroides fragilis (strain ATCC 25285 / DSM 2151 / CCUG 4856 / JCM 11019 / LMG 10263 / NCTC 9343 / Onslow / VPI 2553 / EN-2): leuB (Q5LAB4; by sequence model)
- Bacteroides fragilis (strain YCH46): leuB (P54354)
- Bacteroides thetaiotaomicron (strain ATCC 29148 / DSM 2079 / JCM 5827 / CCUG 10774 / NCTC 10582 / VPI-5482 / E50): leuB (Q8A6M0; by sequence model)
- Beutenbergia cavernae (strain ATCC BAA-8 / DSM 12333 / CCUG 43141 / JCM 11478 / NBRC 16432 / NCIMB 13614 / HKI 0122): leuB (C5C2I9; by sequence model)
- Bifidobacterium longum (strain DJO10A): leuB (B3DTF8; by sequence model)
- Bifidobacterium longum (strain NCC 2705): leuB (Q8G500; by sequence model)
- Bifidobacterium longum subsp. infantis (strain ATCC 15697 / DSM 20088 / JCM 1222 / NCTC 11817 / S12): leuB (B7GUI8; by sequence model)
- Blastobotrys adeninivorans (Yeast) (Arxula adeninivorans): LEU2 (Q8NKB8)
- Blochmanniella floridana: leuB (Q7VQJ7; by sequence model)
- Blochmanniella pennsylvanica (strain BPEN): leuB (Q493R1; by sequence model)
- Bordetella avium (strain 197N): leuB (Q2KYL5; by sequence model)
- Bordetella bronchiseptica (strain ATCC BAA-588 / NCTC 13252 / RB50) (Alcaligenes bronchisepticus): leuB2 (Q7WKH4; by sequence model); leuB1 (Q7WNM3; by sequence model)
- Bordetella parapertussis (strain 12822 / ATCC BAA-587 / NCTC 13253): leuB (Q7W929; by sequence model)
- Bordetella pertussis (strain Tohama I / ATCC BAA-589 / NCTC 13251): leuB (Q7VY73; by sequence model)
- Bradyrhizobium diazoefficiens (strain JCM 10833 / BCRC 13528 / IAM 13628 / NBRC 14792 / USDA 110): leuB2 (Q89X19; by sequence model); leuB1 (Q89XA0; by sequence model)
- Brassica napus (Rape): (P29102)
- Brucella abortus (strain 2308): leuB (Q2YL58; by sequence model)
- Brucella abortus biovar 1 (strain 9-941): leuB (Q579B1; by sequence model)
- Brucella melitensis biotype 1 (strain ATCC 23456 / CCUG 17765 / NCTC 10094 / 16M): leuB (Q8YCX4; by sequence model)
- Brucella suis biovar 1 (strain 1330): leuB (Q8FVF3; by sequence model)
- Buchnera aphidicola subsp. Acyrthosiphon pisum (strain APS) (Acyrthosiphon pisum symbiotic bacterium): leuB (P56933)
- Buchnera aphidicola subsp. Baizongia pistaciae (strain Bp): leuB (P59515; by sequence model)
- Buchnera aphidicola subsp. Cinara cedri (strain Cc): leuB (Q5WPZ9)
- Buchnera aphidicola subsp. Diuraphis noxia: leuB (O85071; by sequence model)
- Buchnera aphidicola subsp. Macrosiphoniella ludovicianae: leuB (Q9EVG3; by sequence model)
- Buchnera aphidicola subsp. Pemphigus spyrothecae: leuB (P59027; by sequence model)
- Buchnera aphidicola subsp. Rhopalosiphum padi: leuB (P48572)
- Buchnera aphidicola subsp. Schizaphis graminum (strain Sg): leuB (O85064; by sequence model)
- Buchnera aphidicola subsp. Thelaxes suberi: leuB (O31292; by sequence model)
- Buchnera aphidicola subsp. Uroleucon aeneum: leuB (Q9EVG6; by sequence model)
- Buchnera aphidicola subsp. Uroleucon ambrosiae: leuB (Q9EVG9; by sequence model)
- Buchnera aphidicola subsp. Uroleucon erigeronensis: leuB (Q9EVH5; by sequence model)
- Buchnera aphidicola subsp. Uroleucon helianthicola: leuB (Q9EVH8; by sequence model)
- Buchnera aphidicola subsp. Uroleucon obscurum: leuB (Q9EVI1; by sequence model)
- Buchnera aphidicola subsp. Uroleucon rudbeckiae: leuB (Q9EVE1; by sequence model)
- Buchnera aphidicola subsp. Uroleucon rurale: leuB (Q9AQC8)
- Buchnera aphidicola subsp. Uroleucon solidaginis: leuB (Q9EVI4; by sequence model)
- Buchnera aphidicola subsp. Uroleucon sonchi: leuB (Q9EVI7; by sequence model)
- Burkholderia lata (strain ATCC 17760 / DSM 23089 / LMG 22485 / NCIMB 9086 / R18194 / 383): leuB (Q393X4; by sequence model)
- Burkholderia mallei (strain ATCC 23344): leuB (Q62AI9; by sequence model)
- Burkholderia multivorans (strain ATCC 17616 / 249): leuB (Q845W3; by sequence model)
- Burkholderia pseudomallei (strain 1710b): leuB (Q3JKG9; by sequence model)
- Burkholderia pseudomallei (strain K96243): leuB (Q63JL2; by sequence model)
- Burkholderia thailandensis (strain ATCC 700388 / DSM 13276 / CCUG 48851 / CIP 106301 / E264): leuB (Q2T7H6; by sequence model)
- Caldanaerobacter subterraneus subsp. tengcongensis (strain DSM 15242 / JCM 11007 / NBRC 100824 / MB4) (Thermoanaerobacter tengcongensis): leuB (Q8RDK0; by sequence model)
- Campylobacter jejuni (strain RM1221): leuB (Q5HS77; by sequence model)
- Campylobacter jejuni subsp. jejuni serotype O:2 (strain ATCC 700819 / NCTC 11168): leuB (Q9PLW0; by sequence model)
- Candida albicans (Yeast): LEU2 (P87186)
- Candida boidinii (Yeast): LEU2 (Q01987)
- Candida glabrata (strain ATCC 2001 / BCRC 20586 / JCM 3761 / NBRC 0622 / NRRL Y-65 / CBS 138) (Yeast) (Nakaseomyces glabratus): LEU2 (O14429)
- Candida maltosa (Yeast): LEU2 (P07139)
- Carboxydothermus hydrogenoformans (strain ATCC BAA-161 / DSM 6008 / Z-2901): leuB (Q3AEQ2; by sequence model)
- Caulobacter vibrioides (strain ATCC 19089 / CIP 103742 / CB 15) (Caulobacter crescentus): leuB (Q9ABN3; by sequence model)
- Cereibacter sphaeroides (strain ATCC 17023 / DSM 158 / JCM 6121 / CCUG 31486 / LMG 2827 / NBRC 12203 / NCIMB 8253 / ATH 2.4.1.) (Rhodobacter sphaeroides): leuB (Q3IZJ3; by sequence model)
- Chlorobaculum tepidum (strain ATCC 49652 / DSM 12025 / NBRC 103806 / TLS) (Chlorobium tepidum): leuB (P59028; by sequence model)
- Chlorobium chlorochromatii (strain CaD3): leuB (Q3APC4; by sequence model)
- Chlorobium luteolum (strain DSM 273 / BCRC 81028 / 2530) (Pelodictyon luteolum): leuB (Q3B595; by sequence model)
- Chromobacterium violaceum (strain ATCC 12472 / DSM 30191 / JCM 1249 / CCUG 213 / NBRC 12614 / NCIMB 9131 / NCTC 9757 / MK): leuB (Q7NUC2; by sequence model)
- Chromohalobacter israelensis (strain ATCC BAA-138 / DSM 3043 / CIP 106854 / NCIMB 13768 / 1H11) (Chromohalobacter salexigens): leuB (Q1QUR0; by sequence model)
- Clavibacter michiganensis subsp. michiganensis (strain NCPPB 382): leuB (A5CPZ4; by sequence model)
- Clavibacter sepedonicus (Clavibacter michiganensis subsp. sepedonicus): leuB (B0RIP4; by sequence model)
- Clostridium acetobutylicum (strain ATCC 824 / DSM 792 / JCM 1419 / IAM 19013 / LMG 5710 / NBRC 13948 / NRRL B-527 / VKM B-1787 / 2291 / W): leuB (Q97EE2; by sequence model)
- Clostridium pasteurianum: leuB (P31958)
- Colwellia psychrerythraea (strain 34H / ATCC BAA-681) (Vibrio psychroerythus): leuB (Q47WG3; by sequence model)
- Corynebacterium aurimucosum (strain ATCC 700975 / DSM 44827 / CIP 107346 / CN-1) (Corynebacterium nigricans): leuB (C3PFX5; by sequence model)
- Corynebacterium diphtheriae (strain ATCC 700971 / NCTC 13129 / Biotype gravis): leuB (Q6NHM7; by sequence model)
- Corynebacterium efficiens (strain DSM 44549 / YS-314 / AJ 12310 / JCM 11189 / NBRC 100395): leuB (Q8FPV5; by sequence model)
- Corynebacterium glutamicum (strain ATCC 13032 / DSM 20300 / JCM 1318 / BCRC 11384 / CCUG 27702 / LMG 3730 / NBRC 12168 / NCIMB 10025 / NRRL B-2784 / 534): leuB (P94631)
- Corynebacterium glutamicum (strain R): leuB (A4QDP9; by sequence model)
- Corynebacterium jeikeium (strain K411): leuB (Q4JUQ0; by sequence model)
- Corynebacterium kroppenstedtii (strain DSM 44385 / JCM 11950 / CIP 105744 / CCUG 35717): leuB (C4LJH3; by sequence model)
- Corynebacterium urealyticum (strain ATCC 43042 / DSM 7109): leuB (B1VG35; by sequence model)
- Cupriavidus metallidurans (strain ATCC 43123 / DSM 2839 / NBRC 102507 / CH34) (Ralstonia metallidurans): leuB (Q1LKH7; by sequence model)
- Cupriavidus pinatubonensis (strain JMP 134 / LMG 1197) (Cupriavidus necator (strain JMP 134)): leuB (Q46YW0; by sequence model)
- Debaryomyces hansenii (strain ATCC 36239 / CBS 767 / BCRC 21394 / JCM 1990 / NBRC 0083 / IGC 2968) (Yeast) (Torulaspora hansenii): LEU2 (Q6B458)
- Dechloromonas aromatica (strain RCB): leuB2 (Q479H7; by sequence model); leuB1 (Q47HR1; by sequence model)
- Dehalococcoides mccartyi (strain ATCC BAA-2266 / KCTC 15142 / 195) (Dehalococcoides ethenogenes (strain 195)): leuB (Q3Z896; by sequence model)
- Dehalococcoides mccartyi (strain CBDB1): leuB (Q3ZXI7; by sequence model)
- Deinococcus geothermalis (strain DSM 11300 / CIP 105573 / AG-3a): leuB (Q1IZK2; by sequence model)
- Deinococcus radiodurans (strain ATCC 13939 / DSM 20539 / JCM 16871 / CCUG 27074 / LMG 4051 / NBRC 15346 / NCIMB 9279 / VKM B-1422 / R1): leuB (Q9RTH9; by sequence model)
- Desulfitobacterium hafniense (strain Y51): leuB (Q24XT2; by sequence model)
- Desulfotalea psychrophila (strain LSv54 / DSM 12343): leuB (Q6ANR1; by sequence model)
- Diutina rugosa (Yeast) (Candida rugosa): LEU2 (Q9HDQ5)
- Eremothecium gossypii (strain ATCC 10895 / CBS 109.51 / FGSC 9923 / NRRL Y-1056) (Yeast) (Ashbya gossypii): LEU2 (O60027)
- Escherichia coli (strain UTI89 / UPEC): leuB (Q1RGC4; by sequence model)
- Escherichia coli O157:H7: leuB (Q8X9Z9; by sequence model)
- Escherichia coli O6:H1 (strain CFT073 / ATCC 700928 / UPEC): leuB (Q8FL76; by sequence model)
- Frankia casuarinae (strain DSM 45818 / CECT 9043 / HFP020203 / CcI3): leuB (Q2J6V8; by sequence model)
- Geobacillus kaustophilus (strain HTA426): leuB (Q5KWJ4; by sequence model)
- Geobacter metallireducens (strain ATCC 53774 / DSM 7210 / GS-15): leuB (Q39Y29; by sequence model)
- Geobacter sulfurreducens (strain ATCC 51573 / DSM 12127 / PCA): leuB (Q748X2; by sequence model)
- Glarea lozoyensis (strain ATCC 20868 / MF5171): gloI (S3DB74; by similarity)
- Gloeobacter violaceus (strain ATCC 29082 / PCC 7421): leuB (Q7NFH4; by sequence model)
- Gluconobacter oxydans (strain 621H) (Gluconobacter suboxydans): leuB (Q5FUG5; by sequence model)
- Haemophilus influenzae (strain 86-028NP): leuB (Q4QLS3; by sequence model)
- Haemophilus influenzae (strain ATCC 51907 / DSM 11121 / KW20 / Rd): leuB (P43860)
- Hahella chejuensis (strain KCTC 2396): leuB (Q2SJD6; by sequence model)
- Halalkalibacterium halodurans (strain ATCC BAA-125 / DSM 18197 / FERM 7344 / JCM 9153 / C-125) (Bacillus halodurans): leuB (Q9K8E9; by sequence model)
- Haloferax volcanii (strain ATCC 29605 / DSM 3757 / JCM 8879 / NBRC 14742 / NCIMB 2012 / VKM B-1768 / DS2) (Halobacterium volcanii): leuB (D4GYE8)
- Hapsidospora chrysogena (Acremonium chrysogenum): LEU2 (Q12545)
- Helicobacter hepaticus (strain ATCC 51449 / 3B1): leuB (Q7VH33; by sequence model)
- Heyndrickxia coagulans (Weizmannia coagulans): leuB (P12010)
- Hydrogenovibrio crunogenus (strain DSM 25203 / XCL-2) (Thiomicrospira crunogena): leuB (Q31HI0; by sequence model)
- Jannaschia sp. (strain CCS1): leuB (Q28W67; by sequence model)
- Kluyveromyces lactis (strain ATCC 8585 / CBS 2359 / DSM 70799 / NBRC 1267 / NRRL Y-1140 / WM37) (Yeast) (Candida sphaerica): LEU2 (P23390)
- Kluyveromyces marxianus (Yeast) (Candida kefyr): LEU2 (P41766)
- Kodamaea ohmeri (Yeast) (Yamadazyma ohmeri): LEU2 (P41926)
- Lactococcus lactis subsp. lactis (strain IL1403) (Streptococcus lactis): leuB (Q02143)
- Leifsonia xyli subsp. xyli (strain CTCB07): leuB (Q6AEP6; by sequence model)
- Leptospira interrogans serogroup Icterohaemorrhagiae serovar Lai (strain 56601): leuB (P24015)
- Leptospira interrogans serogroup Icterohaemorrhagiae serovar copenhageni (strain Fiocruz L1-130): leuB (Q72RH7; by sequence model)
- Limnospira platensis (Arthrospira platensis): leuB (Q00412)
- Listeria innocua serovar 6a (strain ATCC BAA-680 / CLIP 11262): leuB (Q92A27; by sequence model)
- Listeria monocytogenes serotype 4b (strain F2365): leuB (Q71Y34; by sequence model)
- Listeria monocytogenes serovar 1/2a (strain ATCC BAA-679 / EGD-e): leuB (Q8Y5R8; by sequence model)
- Mannheimia succiniciproducens (strain KCTC 0769BP / MBEL55E): leuB (Q65V05; by sequence model)
- Maudiozyma exigua (Yeast) (Kazachstania exigua): LEU2 (Q96WT9)
- Maudiozyma humilis (Sour dough yeast) (Kazachstania humilis): LEU2 (Q6PY58)
- Mesorhizobium japonicum (strain LMG 29417 / CECT 9101 / MAFF 303099) (Mesorhizobium loti (strain MAFF 303099)): leuB (Q98E57; by sequence model)
- Methanothermobacter thermautotrophicus (strain ATCC 29096 / DSM 1053 / JCM 10044 / NBRC 100330 / Delta H) (Methanobacterium thermoautotrophicum): leuB (O27441)
- Methylococcus capsulatus (strain ATCC 33009 / NCIMB 11132 / Bath): leuB (Q606F4; by sequence model)
- Moorella thermoacetica (strain ATCC 39073 / JCM 9320): leuB (Q2RGA0; by sequence model)
- Mycobacterium avium (strain 104): leuB (A0QJC2; by sequence model)
- Mycobacterium bovis (strain ATCC BAA-935 / AF2122/97): leuB (P94929; curator inference; PMID:9111927)
- Mycobacterium bovis (strain BCG / Pasteur 1173P2): leuB (A1KMY9; by sequence model)
- Mycobacterium bovis (strain BCG / Tokyo 172 / ATCC 35737 / TMC 1019): leuB (C1AGB0; by sequence model)
- Mycobacterium leprae (strain Br4923): leuB (B8ZS15; by sequence model)
- Mycobacterium leprae (strain TN): leuB (O33117)
- Mycobacterium marinum (strain ATCC BAA-535 / M): leuB (B2HIH1; by sequence model)
- Mycobacterium sp. (strain JLS): leuB (A3PXQ2; by sequence model)
- Mycobacterium sp. (strain KMS): leuB (A1UE98; by sequence model)
- Mycobacterium sp. (strain MCS): leuB (Q1BAR4; by sequence model)
- Mycobacterium tuberculosis (strain ATCC 25177 / H37Ra): leuB (A5U706; by sequence model)
- Mycobacterium tuberculosis (strain ATCC 25618 / H37Rv): leuB (P9WKK9; curator inference; PMID:9111927)
- Mycobacterium tuberculosis (strain CDC 1551 / Oshkosh): leuB (P9WKK8)
- Mycobacterium ulcerans (strain Agy99): leuB (A0PPY6; by sequence model)
- Mycolicibacterium gilvum (strain PYR-GCK) (Mycobacterium gilvum (strain PYR-GCK)): leuB (A4TE12; by sequence model)
- Mycolicibacterium paratuberculosis (strain ATCC BAA-968 / K-10) (Mycobacterium paratuberculosis): leuB (Q73VI1; by sequence model)
- Mycolicibacterium vanbaalenii (strain DSM 7251 / JCM 13017 / BCRC 16820 / KCTC 9966 / NRRL B-24157 / PYR-1) (Mycobacterium vanbaalenii): leuB (A1T6Z4; by sequence model)
- Neisseria gonorrhoeae (strain ATCC 700825 / FA 1090): leuB (Q5F8T6; by sequence model)
- Neisseria lactamica: leuB (P50180)
- Neisseria meningitidis serogroup A / serotype 4A (strain DSM 15465 / Z2491): leuB (Q9JU79; by sequence model)
- Neisseria meningitidis serogroup B (strain ATCC BAA-335 / MC58): leuB (Q9JZI9; by sequence model)
- Neurospora crassa (strain ATCC 24698 / 74-OR23-1A / CBS 708.71 / DSM 1257 / FGSC 987): leu-1 (P34738)
- Nitratidesulfovibrio vulgaris (strain ATCC 29579 / DSM 644 / CCUG 34227 / NCIMB 8303 / VKM B-1760 / Hildenborough) (Desulfovibrio vulgaris): leuB (Q726X1; by sequence model)
- Nitrobacter winogradskyi (strain ATCC 25391 / DSM 10237 / CIP 104748 / NCIMB 11846 / Nb-255): leuB (Q3SNU3; by sequence model)
- Nitrosococcus oceani (strain ATCC 19707 / BCRC 17464 / JCM 30415 / NCIMB 11848 / C-107): leuB (Q3JCC4; by sequence model)
- Nitrosomonas europaea (strain ATCC 19718 / CIP 103999 / KCTC 2705 / NBRC 14298): leuB (Q82WI6; by sequence model)
- Nitrosospira multiformis (strain ATCC 25196 / NCIMB 11849 / C 71): leuB (Q2Y7Q8; by sequence model)
- Nocardia farcinica (strain IFM 10152): leuB (Q5YRX2; by sequence model)
- Nostoc sp. (strain PCC 7120 / SAG 25.82 / UTEX 2576): leuB (Q8YXA2; by sequence model)
- Novosphingobium aromaticivorans (strain ATCC 700278 / DSM 12444 / CCUG 56034 / CIP 105152 / NBRC 16084 / F199): leuB (Q2G4X5; by sequence model)
- Oceanobacillus iheyensis (strain DSM 14371 / CIP 107618 / JCM 11309 / KCTC 3954 / HTE831): leuB (Q8EN68; by sequence model)
- Oleidesulfovibrio alaskensis (strain ATCC BAA-1058 / DSM 17464 / G20) (Desulfovibrio alaskensis): leuB (Q30WD0; by sequence model)
- Parafrankia sp. (strain EAN1pec): leuB (A8L554; by sequence model)
- Paramagnetospirillum magneticum (strain ATCC 700264 / AMB-1) (Magnetospirillum magneticum): leuB (Q2VZV2; by sequence model)
- Parasynechococcus marenigrum (strain WH8102): leuB (Q7U840; by sequence model)
- Pasteurella multocida (strain Pm70): leuB (Q9CJN6; by sequence model)
- Pectobacterium atrosepticum (strain SCRI 1043 / ATCC BAA-672) (Erwinia carotovora subsp. atroseptica): leuB (Q6D0G7; by sequence model)
- Pelagibacter ubique (strain HTCC1062): leuB (Q4FP17; by sequence model)
- Phanerodontia chrysosporium (White-rot fungus) (Sporotrichum pruinosum): LEU2 (O59930)
- Photobacterium profundum (strain SS9): leuB (Q6LV25; by sequence model)
- Photorhabdus laumondii subsp. laumondii (strain DSM 15139 / CIP 105565 / TT01) (Photorhabdus luminescens subsp. laumondii): leuB (Q7N128; by sequence model)
- Pichia angusta (Yeast) (Hansenula polymorpha): LEU2 (P34733)
- Priestia megaterium (strain DSM 319 / IMG 1521) (Bacillus megaterium): leuB (P41019)
- Prochlorococcus marinus (strain MIT 9312): leuB (Q31B91; by sequence model)
- Prochlorococcus marinus (strain MIT 9313): leuB (Q7V842; by sequence model)
- Prochlorococcus marinus (strain NATL2A): leuB (Q46LE2; by sequence model)
- Prochlorococcus marinus (strain SARG / CCMP1375 / SS120): leuB (Q7VC80; by sequence model)
- Prochlorococcus marinus subsp. pastoris (strain CCMP1986 / NIES-2087 / MED4): leuB (Q7V1R9; by sequence model)
- Pseudoalteromonas translucida (strain TAC 125): leuB (Q3IJS3; by sequence model)
- Pseudomonas aeruginosa (strain ATCC 15692 / DSM 22644 / CIP 104116 / JCM 14847 / LMG 12228 / 1C / PRS 101 / PAO1): leuB (Q51375)
- Pseudomonas fluorescens (strain ATCC BAA-477 / NRRL B-23932 / Pf-5): leuB (Q4KF05; by sequence model)
- Pseudomonas fluorescens (strain Pf0-1): leuB (Q3KF21; by sequence model)
- Pseudomonas putida (strain ATCC 47054 / DSM 6125 / CFBP 8728 / NCIMB 11950 / KT2440): leuB (Q88LE5; by sequence model)
- Pseudomonas savastanoi pv. phaseolicola (strain 1448A / Race 6) (Pseudomonas syringae pv. phaseolicola (strain 1448A / Race 6)): leuB (Q48K97; by sequence model)
- Pseudomonas syringae pv. syringae (strain B728a): leuB (Q4ZUZ4; by sequence model)
- Pseudomonas syringae pv. tomato (strain ATCC BAA-871 / DC3000): leuB (Q884C0; by sequence model)
- Psychrobacter arcticus (strain DSM 17307 / VKM B-2377 / 273-4): leuB (Q4FRV0; by sequence model)
- Psychrobacter cryohalolentis (strain ATCC BAA-1226 / DSM 17306 / VKM B-2378 / K5): leuB (Q1QAF5; by sequence model)
- Ralstonia nicotianae (strain ATCC BAA-1114 / GMI1000) (Ralstonia solanacearum): leuB (Q8XXX5; by sequence model)
- Rhizobium etli (strain ATCC 51251 / DSM 11541 / JCM 21823 / NBRC 15573 / CFN 42): leuB (Q2K2V0; by sequence model)
- Rhizobium johnstonii (strain DSM 114642 / LMG 32736 / 3841) (Rhizobium leguminosarum bv. viciae): leuB (Q1MA50; by sequence model)
- Rhizobium meliloti (strain 1021) (Ensifer meliloti) (Sinorhizobium meliloti): leuB (Q92KY8; by sequence model)
- Rhodococcus erythropolis (strain PR4 / NBRC 100887): leuB (C0ZXM4; by sequence model)
- Rhodococcus jostii (strain RHA1): leuB (Q0S2H1; by sequence model)
- Rhodococcus opacus (strain B4): leuB (C1B2M3; by sequence model)
- Rhodopirellula baltica (strain DSM 10527 / NCIMB 13988 / SH1): leuB (Q7UIE1; by sequence model)
- Rhodopseudomonas palustris (strain ATCC BAA-98 / CGA009): leuB (Q6ND82; by sequence model)
- Rhodopseudomonas palustris (strain BisB18): leuB (Q21CS1; by sequence model)
- Rhodopseudomonas palustris (strain HaA2): leuB (Q2J3B4; by sequence model)
- Rhodospirillum rubrum (strain ATCC 11170 / ATH 1.1.1 / DSM 467 / LMG 4362 / NCIMB 8255 / S1): leuB (Q2RV53; by sequence model)
- Ruegeria pomeroyi (strain ATCC 700808 / DSM 15171 / DSS-3) (Silicibacter pomeroyi): leuB (Q5LWZ5; by sequence model)
- Saccharolobus solfataricus (strain ATCC 35092 / DSM 1617 / JCM 11322 / P2) (Sulfolobus solfataricus): leuB (Q9UXB2)
- Saccharomyces cerevisiae (strain ATCC 204508 / S288c) (Baker's yeast): LEU2 (P04173)
- Saccharophagus degradans (strain 2-40 / ATCC 43961 / DSM 17024): leuB (Q21IY5; by sequence model)
- Saccharopolyspora erythraea (strain ATCC 11635 / DSM 40517 / JCM 4748 / NBRC 13426 / NCIMB 8594 / NRRL 2338): leuB (A4FMQ2; by sequence model)
- Salinibacter ruber (strain DSM 13855 / M31): leuB (Q2S0M8; by sequence model)
- Salmonella choleraesuis (strain SC-B67): leuB (Q57TE7; by sequence model)
- Salmonella paratyphi A (strain ATCC 9150 / SARB42): leuB (Q5PDG2; by sequence model)
- Salmonella typhi: leuB (Q8Z9I1; by sequence model)
- Scheffersomyces stipitis (strain ATCC 58785 / CBS 6054 / NBRC 10063 / NRRL Y-11545) (Yeast) (Pichia stipitis): LEU2 (O94114)
- Schizosaccharomyces pombe (strain 972 / ATCC 24843) (Fission yeast): leu1 (P18869; physiological direction left-to-right; curator inference; PMID:3063400)
- Shewanella oneidensis (strain ATCC 700550 / JCM 31522 / CIP 106686 / LMG 19005 / NCIMB 14063 / MR-1): leuB (Q8E9N3; by sequence model)
- Shigella boydii serotype 4 (strain Sb227): leuB (Q326G2; by sequence model)
- Shigella dysenteriae serotype 1 (strain Sd197): leuB (Q32K21; by sequence model)
- Shigella flexneri: leuB (Q83SP1; by sequence model)
- Shigella sonnei (strain Ss046): leuB (Q3Z5T7; by sequence model)
- Shouchella clausii (strain KSM-K16) (Alkalihalobacillus clausii): leuB (Q5WEN4; by sequence model)
- Sodalis glossinidius (strain morsitans): leuB (Q2NVW4; by sequence model)
- Solanum tuberosum (Potato): (P29696)
- Sordaria macrospora (strain ATCC MYA-333 / DSM 997 / K(L3346) / K-hell): LEU1 (Q6TWC4)
- Staphylococcus aureus (strain COL): leuB (Q5HEE3; by sequence model)
- Staphylococcus aureus (strain MRSA252): leuB (Q6GF15; by sequence model)
- Staphylococcus aureus (strain MSSA476): leuB (Q6G7Q0; by sequence model)
- Staphylococcus aureus (strain MW2): leuB (Q8NVJ0; by sequence model)
- Staphylococcus aureus (strain Mu50 / ATCC 700699): leuB (P65100; by sequence model)
- Staphylococcus aureus (strain N315): leuB (P65101; by sequence model)
- Staphylococcus aureus (strain NCTC 8325 / PS 47): leuB (Q2FWK2; by sequence model)
- Staphylococcus aureus (strain USA300): leuB (Q2FF66; by sequence model)
- Staphylococcus aureus (strain bovine RF122 / ET3-1): leuB (Q2YUF1; by sequence model)
- Staphylococcus epidermidis (strain ATCC 12228 / FDA PCI 1200): leuB (Q8CNL2; by sequence model)
- Staphylococcus epidermidis (strain ATCC 35984 / DSM 28319 / BCRC 17069 / CCUG 31568 / BM 3577 / RP62A): leuB (Q5HMF8; by sequence model)
- Staphylococcus haemolyticus (strain JCSC1435): leuB (Q4L7U1; by sequence model)
- Staphylococcus saprophyticus subsp. saprophyticus (strain ATCC 15305 / DSM 20229 / NCIMB 8711 / NCTC 7292 / S-41): leuB (Q49Z13; by sequence model)
- Streptococcus mutans serotype c (strain ATCC 700610 / UA159): leuB (Q8DTG3; by sequence model)
- Streptococcus pneumoniae (strain ATCC BAA-255 / R6): leuB (Q8DPJ4; by sequence model)
- Streptococcus thermophilus (strain ATCC BAA-250 / LMG 18311): leuB (Q5M405; by sequence model)
- Streptococcus thermophilus (strain CNRZ 1066): leuB (Q5LZF3; by sequence model)
- Streptomyces avermitilis (strain ATCC 31267 / DSM 46492 / JCM 5070 / NBRC 14893 / NCIMB 12804 / NRRL 8165 / MA-4680): leuB (Q82JN6; by sequence model)
- Streptomyces coelicolor (strain ATCC BAA-471 / A3(2) / M145): leuB (O86504; by sequence model)
- Streptomyces griseus subsp. griseus (strain JCM 4626 / CBS 651.72 / NBRC 13350 / KCC S-0626 / ISP 5235): leuB (B1VZ57; by sequence model)
- Sulfurimonas denitrificans (strain ATCC 33889 / DSM 1251) (Thiomicrospira denitrificans (strain ATCC 33889 / DSM 1251)): leuB (Q30RK2; by sequence model)
- Sulfurisphaera tokodaii (strain DSM 16993 / JCM 10545 / NBRC 100140 / 7) (Sulfolobus tokodaii): leuB (P50455)
- Symbiobacterium thermophilum (strain DSM 24528 / JCM 14929 / IAM 14863 / T): leuB (Q67JY2; by sequence model)
- Synechococcus elongatus (strain ATCC 33912 / PCC 7942 / FACHB-805) (Anacystis nidulans R2): leuB (Q31N34; by sequence model)
- Synechococcus sp. (strain ATCC 27144 / PCC 6301 / SAUG 1402/1) (Anacystis nidulans): leuB (Q5MZ40; by sequence model)
- Synechococcus sp. (strain CC9605): leuB (Q3AIH4; by sequence model)
- Synechococcus sp. (strain CC9902): leuB (Q3AYS1; by sequence model)
- Synechococcus sp. (strain JA-2-3B'a(2-13)) (Cyanobacteria bacterium Yellowstone B-Prime): leuB (Q2JL30; by sequence model)
- Synechococcus sp. (strain JA-3-3Ab) (Cyanobacteria bacterium Yellowstone A-Prime): leuB (Q2JTN8; by sequence model)
- Synechocystis sp. (strain ATCC 27184 / PCC 6803 / Kazusa): leuB (P73960)
- Syntrophotalea carbinolica (strain DSM 2380 / NBRC 103641 / GraBd1) (Pelobacter carbinolicus): leuB (Q3A3B2; by sequence model)
- Thermobifida fusca (strain YX): leuB (Q47SB4; by sequence model)
- Thermosynechococcus vestitus (strain NIES-2133 / IAM M-273 / BP-1): leuB (P59029; by sequence model)
- Thermotoga maritima (strain ATCC 43589 / DSM 3109 / JCM 10099 / NBRC 100826 / MSB8): leuB (Q9WZ26)
- Thermus aquaticus: leuB (P24098)
- Thermus thermophilus: leuB (P61495)
- Thermus thermophilus (strain ATCC 27634 / DSM 579 / HB8): leuB (Q5SIY4)
- Thermus thermophilus (strain ATCC BAA-163 / DSM 7039 / HB27): leuB (P61494)
- Thiobacillus denitrificans (strain ATCC 25259 / T1): leuB (Q3SHL3; by sequence model)
- Trichormus variabilis (strain ATCC 29413 / PCC 7937) (Anabaena variabilis): leuB (Q3M8T9; by sequence model)
- Vibrio cholerae serotype O1 (strain ATCC 39315 / El Tor Inaba N16961): leuB (Q9KP82; by sequence model)
- Vibrio parahaemolyticus serotype O3:K6 (strain RIMD 2210633): leuB (Q87SS8; by sequence model)
- Vibrio vulnificus (strain CMCP6): leuB (Q8DEE0; by sequence model)
- Vibrio vulnificus (strain YJ016): leuB (Q7MP78; by sequence model)
- Wickerhamomyces anomalus (Yeast) (Hansenula anomala): LEU2 (Q9HDQ1)
- Williopsis jadinii (Torula yeast) (Cyberlindnera jadinii): LEU2 (P08791)
- Wolinella succinogenes (strain ATCC 29543 / DSM 1740 / CCUG 13145 / JCM 31913 / LMG 7466 / NCTC 11488 / FDC 602W) (Vibrio succinogenes): leuB (Q7M886; by sequence model)
- Xanthomonas campestris pv. campestris (strain 8004): leuB (Q4UYG2; by sequence model)
- Xanthomonas campestris pv. campestris (strain ATCC 33913 / DSM 3586 / NCPPB 528 / LMG 568 / P 25): leuB (Q8P5L1; by sequence model)
- Xanthomonas citri pv. citri (strain 306): leuB (Q8PH05; by sequence model)
- Xanthomonas euvesicatoria pv. vesicatoria (strain 85-10) (Xanthomonas campestris pv. vesicatoria): leuB (Q3BPJ8; by sequence model)
- Xanthomonas oryzae pv. oryzae (strain KACC10331 / KXO85): leuB (Q5H4C7; by sequence model)
- Xanthomonas oryzae pv. oryzae (strain MAFF 311018): leuB (Q2P762; by sequence model)
- Xylella fastidiosa (strain 9a5c): leuB (Q9PAX3; by sequence model)
- Xylella fastidiosa (strain Temecula1 / ATCC 700964): leuB (Q87BQ1; by sequence model)
- Yarrowia lipolytica (strain CLIB 122 / E 150) (Yeast) (Candida lipolytica): LEU2 (P18120)
- Yersinia pestis: leuB (Q8ZIG9; by sequence model)
- Yersinia pseudotuberculosis serotype I (strain IP32953): leuB (Q66EM2; by sequence model)
- Zygosaccharomyces bailii: LEU2 (Q9P3Y0)
- Zygosaccharomyces rouxii (Yeast) (Saccharomyces rouxii): LEU2 (Q96WI0)
- Zymomonas mobilis subsp. mobilis (strain ATCC 31821 / ZM4 / CP4): leuB (Q5NPQ9; by sequence model)
- Zymoseptoria tritici (Speckled leaf blotch fungus) (Septoria tritici): LEUC (Q9Y897)

Literature: PMID:14269331, PMID:4889950, PMID:10683439, PMID:14087358

Enzyme classification: EC 1.1.1.85, 3-isopropylmalate dehydrogenase
Gene Ontology function: GO:0003862 3-isopropylmalate dehydrogenase activity
Cross-references: EcoCyc RXN-13158; MetaCyc RXN-13158; KEGG R10052
Comment: Multi-step reaction: RHEA:10892 and RHEA:25078
Rhea entry RHEA:32271.
